# CCZ1
Organism: Homo sapiens
Identifier: P86791
Protein name: Vacuolar fusion protein CCZ1 homolog

Regulation collected from pathway and interaction resources:
AR (Androgen receptor) regulates transcription of CCZ1 [HTRIdb; PMID 20610535]

Intercellular roles and location: intracellular